Relations of Homo sapiens DPM2 in HumanCyc, through Pathway Commons
Pathway Commons derived these pairs by rule from the database's reactions. Any PMIDs belong to those reactions, and may not test the pair.

DPM2 catalyses a step that follows the step catalysed by ALG10 [PMID 10835346]; ALG12 [PMID 10835346]; ALG3 [PMID 10835346]; ALG6 [PMID 10835346]; ALG8 [PMID 10835346]; ALG9 [PMID 10835346]; DOLK [PMID 10835346, 12213788, 17273964]; DOLPP1 [PMID 6243292, 10835346]; GMPPA [PMID 5946626, 9724629, 10642597, 10642602, 10835346, 11082198 and 3 more]; GMPPB [PMID 5946626, 9724629, 10642597, 10642602, 10835346, 11082198 and 3 more].
DPM2 catalyses a step that precedes the step catalysed by ALG12 [PMID 10835346]; ALG3 [PMID 10835346]; ALG9 [PMID 10835346].
DPM2 controls consumption of GDP-alpha-D-mannose(2-) [PMID 9724629, 10642597, 10642602, 10835346, 15669674, 19576565 and 1 more]; dolichyl phosphate [PMID 10835346].
DPM2 controls production of dolichyl D-mannosyl phosphate [PMID 10835346].
DPM2 is in a complex with DPM1 [PMID 10835346, 14681455, 28616799]; DPM3 [PMID 10835346, 14681455, 28616799].